Prkd1 (MGI:MGI:99879)
Organism: Mus musculus
Type: Gene Ontology causal activity model

Annotated activities:
- Prkd1 acts causally upstream of or within regulation of release of sequestered calcium ion into cytosol [direct assay: PMID 23479225]
Other statements:
- Prkd1 (located in cell cortex (part of 4-8 cell stage embryo)) [direct assay: PMID 10882525]
- Prkd1 (located in cell-cell junction (part of 4-8 cell stage embryo)) [direct assay: PMID 10882525]
- Prkd1 (located in cytoplasm (part of 2-cell stage embryo)) [direct assay: PMID 10882525]
- Prkd1 (located in nucleus (part of 2-cell stage embryo)) [direct assay: PMID 10882525]
- Prkd1 (located in plasma membrane (part of 4-8 cell stage embryo)) [direct assay: PMID 10882525]